Regulon: ArgR regulon
Organism: Pelodictyon luteolum DSM 273
Source: RegPrecise 3
Regulator type: Transcription factor
Regulation mode: repressor (activator)
Size: 7 genes in 1 operons
Method: comparative genomics reconstruction; positions are relative to the first gene's start codon
Biological process: Arginine biosynthesis
Effector: Arginine
Regulator family: ArgR
Regulator locus tag: Plut_1045
Regulog: ArgR - Chlorobiales

Regulated operons:
Operon argC-argJ-argB-argF-argR-argG-argH
  Site: TGGATATTTATTCA at -34 (score 5.2)
  argC (Plut_1049): N-acetyl-gamma-glutamyl-phosphate reductase (EC 1.2.1.38)
  argJ (Plut_1048): Glutamate N-acetyltransferase (EC 2.3.1.35) / N-acetylglutamate synthase (EC 2.3.1.1)
  argB (Plut_1047): Acetylglutamate kinase (EC 2.7.2.8)
  argF (Plut_1046): Ornithine carbamoyltransferase (EC 2.1.3.3)
  argR (Plut_1045): Arginine metabolism transcriptional regulator ArgR, ArgR family
  argG (Plut_1044): Argininosuccinate synthase (EC 6.3.4.5)
  argH (Plut_1043): Argininosuccinate lyase (EC 4.3.2.1)
